A human disease entry

[Genes]
- (MEN1) MEN1 (menin 1)
- (MEN2A MEN2B) RET (ret proto-oncogene)
- (MEN4) CDKN1B (cyclin dependent kinase inhibitor 1B)

This disease is Multiple endocrine neoplasia syndrome.
KEGG disease H00247
Also called: Wermer syndrome; Sipple syndrome
Category: Cancer

Multiple endocrine neoplasias (MEN) are autosomal dominant syndrome which is characterized by the occurrence of tumors involving two or more endocrine glands. Four major forms of MEN are recognized, namely MEN1, MEN2A, MEN2B and MEN4. MEN1, which is also referred as Wermer's syndrome, is characterized by parathyroid adenoma, gastrinoma, and pituitary adenoma. Gastrinomas are the most common type, leading to the Zollinger-Ellison Syndrome (see H01522). MEN2 is characterized by medullary thyroid cancer (MTC) and includes three subtypes: MEN2A (Sipple's syndrome), MEN2B (MEN3) and familial MTC. Patients with MEN2A develop MTC in association with phaeochromocytoma and parathyroid tumors. Patients with MEN2B develop MTC in association with marfanoid habitus, mucosal neuromas, medullated corneal fibers and intestinal autonomic ganglion dysfunction, leading to megacolon. MEN4, also referred to as MENX, appears to have signs and symptoms similar to those of type 1. However MEN4 patients have mutations in other genes. The mutations in their responsible genes are found in Each MEN syndrome.

[Classification]
- Human diseases in ICD-11 classification > 02 Neoplasms > Neoplasms of uncertain behaviour, except of lymphoid, haematopoietic, central nervous system or related tissues > 2F7A  Neoplasms of uncertain behaviour of endocrine glands

[Cross-references]
- ICD-11: 2F7A.0
- MeSH: D009377 D018761 D018813 D018814 C567059
- OMIM: 131100 162300 171400 610755

[References]
- Falchetti A et al. Multiple endocrine neoplasms. Best Pract Res Clin Rheumatol 22:149-63 (2008) doi:10.1016/j.berh.2007.11.010
- Walls GV. Multiple endocrine neoplasia (MEN) syndromes. Semin Pediatr Surg 23:96-101 (2014) doi:10.1053/j.sempedsurg.2014.03.008
- Dreijerink KM et al. Mechanisms of disease: multiple endocrine neoplasia type 1-relation to chromatin modifications and transcription regulation. Nat Clin Pract Endocrinol Metab 2:562-70 (2006) PMID:17024155 [MEN1]
- Marx SJ. Molecular genetics of multiple endocrine neoplasia types 1 and 2. Nat Rev Cancer 5:367-75 (2005) PMID:15864278 [MEN1, RET]
- Pellegata NS et al. Germ-line mutations in p27Kip1 cause a multiple endocrine neoplasia syndrome in rats and humans. Proc Natl Acad Sci U S A 103:15558-63 (2006) PMID:17030811 [CDKN1B]
